Pathway figure: Phylogenomic Analyses of Nucleotide-Sugar Biosynthetic and Interconverting Enzymes Illuminate Cell Wall Composition in Fungi
Paper: Phylogenomic Analyses of Nucleotide-Sugar Biosynthetic and Interconverting Enzymes Illuminate Cell Wall Composition in Fungi. Julian Schwerdt, et al. mBio. 2021 Mar-Apr;12(2):e03540-20. PMC8092308, F1

Caption: Schematic illustration of cell wall biosynthesis. Chitin and 1,3-β-glucan polysaccharides are synthesized at the plasma membrane by chitin synthase (CHS) and 1,3-β-glucan synthase (FKS), respectively. The glycosyltransferases (GT) responsible for the synthesis of other glucans, such as 1,6-β-glucan, are currently unknown. Cell wall proteins (CWP), mannans, and other polysaccharides are synthesized in the Golgi apparatus and secreted into the cell wall space. Nucleotide-sugars are synthesized and interconverted through the de novo pathway into different activated substrates of the various GT. UDP-GlcNAc, UDP-N-acetylglucosamine; UDP-Glc, UDP-glucose; NST, nucleotide-sugar transporter.
